2-sulfinoacetaldehyde (cpd34526) in ModelSEED biochemistry

formula C2H3O3S, charge -1, mass 107.104; SMILES O=CCS(=O)[O-]; InChIKey GPIFJZBDHMKDSK-UHFFFAOYSA-M

MetaCyc CPD-15830; ChEBI 142501

Formed in:
- Pyruvate + Hypotaurine <=> L-Alanine + 2-sulfinoacetaldehyde (rxn42436, EC 2.6.1.77)
Consumed in:
- H2O + 2-sulfinoacetaldehyde <=> Acetaldehyde + Sulfite (rxn44232)